N-benzyloxycarbonylprolylprolinal
Homo sapiens, Comparative Toxicogenomics Database, MeSH C038541

N-benzyloxycarbonylprolylprolinal results in increased expression of mRNA:
- AIMP2, ARFGAP3, DALRD3, DNM2, EEF1D, GPS2, MRPL52, PEX10, RANBP1, RNA18SN4, RPAIN, RPL14, RPL27A, RPL37A, RPLP2, RPS10, RPS11, RPS19, RPS27L, TMCO6 (PMID 21487212)

N-benzyloxycarbonylprolylprolinal results in decreased expression of mRNA:
- DAPK1, FGFR1, GAB1, LPAR1, MAPK1, NF1, RPS6KA5, TGFBR1, TNFRSF19 (PMID 21487212)

N-benzyloxycarbonylprolylprolinal results in decreased activity of protein:
- PREP (PMID 21487212)

Interactions in context:
- [Lisinopril co-treated with Thiorphan co-treated with N-benzyloxycarbonylprolylprolinal] affects the metabolism of AGT protein (PMID 27649628)
- [[Lisinopril co-treated with Thiorphan co-treated with N-benzyloxycarbonylprolylprolinal] affects the metabolism of AGT protein] which results in decreased abundance of angiotensin I (1-7) (PMID 27649628)
- N-benzyloxycarbonylprolylprolinal promotes the reaction [[2-(1-carboxy-2-(3-(3,5-dichlorobenzyl)-3H-imidazol-4-yl)ethylamino)-4-methylpentanoic acid affects the metabolism of AGT protein] which results in decreased abundance of angiotensin I (1-7)] (PMID 27649628)
- N-benzyloxycarbonylprolylprolinal affects the reaction [Tretinoin affects the phosphorylation of MAPK3 protein] (PMID 21487212)
